# COL1A2 mutation
KEGG variant 1278v1, Homo sapiens
Type: Loss of function
Gene: COL1A2  collagen alpha-2(I) chain precursor

Variations:
- mutations; OmimVar: 120160

Networks:
- Cytoskeleton in muscle cells (nt06539)
- Integrin signaling (nt06548)

Diseases:
- Osteogenesis imperfecta (H00506)
- Osteoporosis (H01593)
- Ehlers-Danlos syndrome cardiac valvular type (H02241)
- Ehlers-Danlos syndrome arthrochalasia type (H02243)
- Combined osteogenesis imperfecta and Ehlers-Danlos syndrome (H02724)

References:
- Ben Amor IM et al. Genotype-phenotype correlations in autosomal dominant osteogenesis imperfecta. J Osteoporos 2011:540178 (2011) doi:10.4061/2011/540178
- Lu Y et al. Molecular mechanisms and clinical manifestations of rare genetic disorders associated with type I collagen. Intractable Rare Dis Res 8:98-107 (2019) doi:10.5582/irdr.2019.01064
- Malfait F et al. Helical mutations in type I collagen that affect the processing of the amino-propeptide result in an Osteogenesis Imperfecta/Ehlers-Danlos Syndrome  overlap syndrome. Orphanet J Rare Dis 8:78 (2013) doi:10.1186/1750-1172-8-78
